A schematic diagram of computational, analytic and experimental strategies
Systems biology-defined NF-κB regulons, interacting signal pathways and networks are implicated in the malignant phenotype of head and neck cancer cell lines differing in p53 status. Bin Yan, et al. Genome Biol. 2008;9(3):R53-R53. PMC2397505, F1

A schematic diagram of computational, analytic and experimental strategies. COGRIM modeling was performed by integrating four data sources, including microarray analysis of genes differentially expressed by cancer cells, the promoter sequences extracted from genomic databases, NF-κB binding activity in cancer cells, and the NF-κB PWMs from Transfac. The predicted NF-κB target genes were subjected to Ingenuity Pathway Analysis, and NF-κB-associated networks and signaling pathways were identified. The predicted NF-κB target genes were validated by real time RT-PCR, gene knocking down by siRNA, and NF-κB specific binding assays.
